brassinolide
Homo sapiens, Comparative Toxicogenomics Database, MeSH C023623

Brassinolide results in decreased expression of protein:
- BCL2L1, BID, CCNB1, CCND1, CCNE1, CDK2, CDK4, CDKN1B, MDM2, RB1 (PMID 20833159)
- BCL2 (PMID 17557751)

Brassinolide results in increased expression of protein:
- CDKN1A, TP53 (PMID 20833159)

Brassinolide results in decreased expression of:
- ESR1, ESR2 (PMID 20833159)

Brassinolide results in increased activity of protein:
- CASP3 (PMID 17557751)

Brassinolide results in increased expression of protein modified form:
- CASP3 (PMID 20833159)

Brassinolide affects the localization of protein:
- ESR2 (PMID 20833159)

Brassinolide results in decreased expression of protein modified form:
- RB1 (PMID 20833159)

Effects on cell and tissue processes:
- brassinolide results in decreased cellular metabolic process, in Prostate, Cell Line (PMID 32001316)
